REXO2 (REX2, RNA exonuclease 2 homolog (S. cerevisiae))
Signalling relations curated in SPIKE. Organism: Homo sapiens.

- Interacts with: TRAF6 (Y2H) [PMID 17145710]; MPG (Y2H) [PMID 17145710]; MCC (Y2H) [PMID 17145710]; ATG5 (Y2H) [PMID 17145710]; EIF1B (Y2H) [PMID 17145710]